A compound

Properties
- Formula: C15H14O6
- Exact mass: 290.079
- Mol weight: 290.2681

Classification
- Lipids > PK  Polyketides > PK13 Aromatic polyketides > PK1311 Benzopyranoids
- Phytochemical compounds > Polyketides > Pyrones > Chromones

This compound is Ptaeroglycol.
KEGG compound C09030

Cross-references
- CAS: 18836-12-9
- PubChem: 11222
- ChEBI: 8624
- KNApSAcK: C00002442
- 3DMET: B05307
- NIKKAJI: J15.546B
